Source: MetaCyc pathway diagram

Processes:
1. formylaminopyrimidine + H2O => formate + aminomethylpyrimidine
   catalysed by: YlmB
2. H2O + aminomethylpyrimidine => ammonium + 4-amino-2-methyl-5-pyrimidinemethanol
   catalysed by: THI20; AT5G32470; TenA

This is the pathway base-degraded thiamine salvage

Identifier: PWY-6899
